Caption: For high-yield pinosylvin synthesis, three different modules are selected and redirected. Genes selected for efficient channeling of the carbon flux toward malonyl-CoA, shown in red, are inhibited through CRISPRi. The metabolic pathway that performs heterologous biosynthesis of (2S)-naringenin from L-tyrosine in E. coli shown in blue was overexpressed. CHI: chalcone isomerase; CHS: chalcone synthase; 4CL: 4-coumarate:CoA ligase; E4P: erythrose-4-phosphate; PEP: phosphoenolpyruvate; TAL: tyrosine ammonia lyase [].
Paper: Applications of CRISPR/Cas System to Bacterial Metabolic Engineering. Suhyung Cho, et al. Int J Mol Sci. 2018 Apr;19(4):1089. PMC5979482, F5
Pathway figure: For high-yield pinosylvin synthesis, three different modules are selected and redirected
